Variant: FGF4 mutation
KEGG variant 2249v1, Homo sapiens
Type: Loss of function
Gene: FGF4  fibroblast growth factor 4 precursor

Variations
  mutations; OmimVar: 164980

Networks
  MAPK signaling (nt06526)

Diseases
  Short-rib thoracic dysplasia (H02157)

References
  Watts LM et al. Biallelic FGF4 Variants Linked to Thoracic Dystrophy and Respiratory Insufficiency. Clin Genet 108:479-485 (2025) PMID:40259859
